Organism: Homo sapiens
Category: Metabolic

## Description
Trospium PIS1M1 and Trospium PIIS2M1 are metabolites of Trospium predicted with biotransformer.

## Proteins
Solute carrier family 22 member 2 (SLC22A2, O15244); Cytochrome P450 2C8 (CYP2C8, P10632); Cytochrome P450 2D6 (CYP2D6, P10635); Cytochrome P450 3A4 (CYP3A4, P08684)

## Compounds and other labels in the diagram
Liver; Trospium

## References
PMID 35536252

Pathway: Trospium Predicted Metabolism Pathway (PW175935)